GPHB5
Organism: Homo sapiens
Identifier: Q86YW7
Protein name: Glycoprotein hormone beta-5

Regulation collected from pathway and interaction resources:
- Signalling regulators without a cited paper, each activates GPHB5: NFKB1 [Wang]

Intercellular roles and location: extracellular, intracellular, ligand, secreted